S1P protects the intestinal barrier through multiple means
Role of sphingosine 1-phosphate (S1P) in sepsis-associated intestinal injury. Gehui Sun, et al. Front Med (Lausanne). 2023;10(2042):1265398. PMC10514503, F3

S1P protects the intestinal barrier through multiple means. S1P protects the intestinal barrier in multiple ways. Under the stimulation of pathogens, the body rapidly activates the inflammatory pathway and produces a large number of inflammatory factors. The body’s immune response is unbalanced in sepsis, according to the different signaling pathways of S1PRs, barrier protection is exerted to restore body homeostasis. Endothelial cells mainly express the S1PR1-3 receptor signal, with the highest expression of S1PR1, which plays a major role in barrier protection. At the same time, the five receptors are involved in the migration of a variety of immune cells (T cells, B cells, macrophages, neutrophils, DC, NK cells.

Text mining of the figure suggests these Homo sapiens genes: SPHK1, S1PR1, S1PR2, S1PR3, S1PR4, S1PR5, STAT3, CDH5, IL18, RHOA
